Methionine synthase (metH, b4019, UniProt P13009); also called 5-methyltetrahydrofolate--homocysteine methyltransferase, Methionine synthase, vitamin-B12-dependent, MS

Organism: Escherichia coli K-12 MG1655
EC: 2.1.1.13
General function: Involved in methionine synthase activity
Specific function: Catalyzes the transfer of a methyl group from methyl- cobalamin to homocysteine, yielding enzyme-bound cob(I)alamin and methionine. Subsequently, remethylates the cofactor using methyltetrahydrofolate

Reactions
5-Methyltetrahydrofolic acid + Homocysteine => Tetrahydrofolic acid + L-Methionine

Metabolites
N5-methyl--tetrahydropteroyl tri-L-glutamate; 5-Methyltetrahydrofolic acid; 5-Methyltetrahydropteroyltri-L-glutamic acid; Homocysteine; Hydrogen ion; L-Homocysteine; L-Methionine; N5-methyl--tetrahydropteroyl tri-L-glutamate; Selenohomocysteine; Tetrahydrofolic acid; tetrahydropteroyltri-L-glutamate; Tetrahydropteroyltri-L-glutamic acid

Gene Ontology
Component: cell part; intracellular
Function: binding; catalytic activity; cation binding; cobalamin binding; homocysteine S-methyltransferase activity; ion binding; metal ion binding; methionine synthase activity; methyltransferase activity; S-methyltransferase activity; transferase activity; transferase activity, transferring one-carbon groups; transition metal ion binding; vitamin binding; zinc ion binding
Process: cellular amino acid and derivative metabolic process; cellular amino acid metabolic process; cellular aromatic compound metabolic process; cellular metabolic process; metabolic process; methionine biosynthetic process; pteridine and derivative metabolic process; sulfur amino acid biosynthetic process; sulfur amino acid metabolic process

References
PMID 11731805, PMID 2668277, PMID 8265357, PMID 9278503, PMID 8939751, PMID 7992050, PMID 8369296, PMID 9398304, PMID 9201956, PMID 16738553, PMID 8652590, PMID 1593636, PMID 11513576, PMID 2185137, PMID 11170420